Organism: Rickettsia typhi (strain ATCC VR-144 / Wilmington)

Sub-pathway: CDP-diacylglycerol from sn-glycerol 3-phosphate
Step 3 of 3: Phosphatidate cytidylyltransferase, gene cdsA (RT0410), UniProt Q68WV5, EC 2.7.7.41
  a 1,2-diacyl-sn-glycero-3-phosphate + CTP + H(+) => a CDP-1,2-diacyl-sn-glycerol + diphosphate [RHEA:16229]
  Location: Cell membrane; Multi-pass membrane protein
  Function: Transferase that catalyzes the synthesis of a CDP-diacylglycerol (CDP-DAG), the activated form of a phosphatidate.
  Evidence for the pathway: by similarity

Pathway: CDP-diacylglycerol biosynthesis (phospholipid metabolism) in Rickettsia typhi (strain ATCC VR-144 / Wilmington).
